Organism: Rattus norvegicus
Source: CORUM 5.0

Subunits:
1. Asb2
2. Cul5
3. Elob
4. Eloc
5. Rbx1

Complex: Ubiquitin E3 ligase (Asb2, Tceb1, Tceb2, Cul5, Rbx1)